POL4 (SGD:S000000607)
GO-CAM causal activity model. Organism: Saccharomyces cerevisiae S288C.

Annotated activities:
- POL4 has DNA-directed DNA polymerase activity [direct assay: PMID 8265341]
- POL4 acts in double-strand break repair [direct assay: PMID 12235149]
- POL4 acts in double-strand break repair via nonhomologous end joining [direct assay: PMID 10438542]
Other statements:
- POL4 (located in nucleus) [curator inference: PMID 8265341]